Pathway: triacylglycerol biosynthesis
Organism: Rattus norvegicus (Rat)

Class: Glycerolipid metabolism

Member: Diacylglycerol O-acyltransferase 2, gene Dgat2, UniProt Q5FVP8, EC 2.3.1.20, 2.3.1.76
  an acyl-CoA + a 1,2-diacyl-sn-glycerol => a triacyl-sn-glycerol + CoA [RHEA:10868]
  all-trans-retinol + an acyl-CoA => an all-trans-retinyl ester + CoA [RHEA:11488]
  2-(9Z-octadecenoyl)-glycerol + (9Z)-octadecenoyl-CoA => 1,2-di-(9Z-octadecenoyl)-sn-glycerol + CoA [RHEA:37911]
  1,2-di-(9Z-octadecenoyl)-sn-glycerol + (9Z)-octadecenoyl-CoA => 1,2,3-tri-(9Z-octadecenoyl)-glycerol + CoA [RHEA:38219]
  all-trans-retinol + hexadecanoyl-CoA => all-trans-retinyl hexadecanoate + CoA [RHEA:38175]
  1-O-(9Z-octadecenyl)-glycerol + (9Z)-octadecenoyl-CoA => 1-O-(9Z-octadecyl)-3-(9Z-octadecenoyl)-glycerol + CoA [RHEA:55340]
  1-(9Z-octadecenoyl)-glycerol + (9Z)-octadecenoyl-CoA => 1,2-di-(9Z-octadecenoyl)-glycerol + CoA [RHEA:37915]
  1,2-di-(9Z-octadecenoyl)-sn-glycerol + hexadecanoyl-CoA => 1,2-di-(9Z)-octadecenoyl-3-hexadecanoyl-sn-glycerol + CoA [RHEA:38163]
  1,3-di-(9Z-octadecenoyl)-glycerol + (9Z)-octadecenoyl-CoA => 1,2,3-tri-(9Z-octadecenoyl)-glycerol + CoA [RHEA:38435]
  2,3-di-(9Z)-octadecenoyl-sn-glycerol + (9Z)-octadecenoyl-CoA => 1,2,3-tri-(9Z-octadecenoyl)-glycerol + CoA [RHEA:38439]
  2-(9Z-octadecenoyl)-glycerol + hexadecanoyl-CoA => 1-hexadecanoyl-2-(9Z-octadecenoyl)-sn-glycerol + CoA [RHEA:38071]
  Regulation: Inhibited by niacin.
  Location: Endoplasmic reticulum membrane; Multi-pass membrane protein. Lipid droplet. Cytoplasm, perinuclear region
  Function: Essential acyltransferase that catalyzes the terminal and only committed step in triacylglycerol synthesis by using diacylglycerol and fatty acyl CoA as substrates. Required for synthesis and storage of intracellular triglycerides (By similarity). Probably plays a central role in cytosolic lipid accumulation. In liver, is primarily responsible for incorporating endogenously synthesized fatty acids into triglycerides (By similarity). Also functions as an acyl-CoA retinol acyltransferase (ARAT) (By similarity). Also able to use 1-monoalkylglycerol (1-MAkG) as an acyl acceptor for the synthesis of monoalkyl-monoacylglycerol (MAMAG) (By similarity).
Member: Glycerol-3-phosphate acyltransferase 3, gene Gpat3, UniProt Q4V8J4, EC 2.3.1.15, 2.3.1.51
  sn-glycerol 3-phosphate + an acyl-CoA => a 1-acyl-sn-glycero-3-phosphate + CoA [RHEA:15325]
  a 1-acyl-sn-glycero-3-phosphate + an acyl-CoA => a 1,2-diacyl-sn-glycero-3-phosphate + CoA [RHEA:19709]
  dodecanoyl-CoA + sn-glycerol 3-phosphate => 1-dodecanoyl-sn-glycerol 3-phosphate + CoA [RHEA:35727]
  sn-glycerol 3-phosphate + hexadecanoyl-CoA => 1-hexadecanoyl-sn-glycero-3-phosphate + CoA [RHEA:35723]
  sn-glycerol 3-phosphate + (9Z)-octadecenoyl-CoA => 1-(9Z-octadecenoyl)-sn-glycero-3-phosphate + CoA [RHEA:37199]
  (9Z,12Z)-octadecadienoyl-CoA + sn-glycerol 3-phosphate => 1-(9Z,12Z)-octadecadienoyl-sn-glycero-3-phosphate + CoA [RHEA:37203]
  1-tetradecanoyl-sn-glycerol 3-phosphate + (9Z)-octadecenoyl-CoA => 1-tetradecanoyl-2-(9Z)-octadecenoyl-sn-glycero-3-phosphate + CoA [RHEA:37187]
  1-hexadecanoyl-sn-glycero-3-phosphate + (9Z)-octadecenoyl-CoA => 1-hexadecanoyl-2-(9Z-octadecenoyl)-sn-glycero-3-phosphate + CoA [RHEA:33187]
  1-(9Z-octadecenoyl)-sn-glycero-3-phosphate + (9Z)-octadecenoyl-CoA => 1,2-di-(9Z-octadecenoyl)-sn-glycero-3-phosphate + CoA [RHEA:37131]
  1-(6Z,9Z,12Z-octadecatrienoyl)-sn-glycero-3-phosphate + (9Z)-octadecenoyl-CoA => (6Z,9Z,12Z)-octadecatrienoyl-2-(9Z)-octadecenoyl-sn-glycero-3-phosphate + CoA [RHEA:37179]
  1-(9Z,12Z,15Z)-octadecatrienoyl-sn-glycero-3-phosphate + (9Z)-octadecenoyl-CoA => 1-(9Z,12Z,15Z)-octadecatrienoyl-2-(9Z)-octadecenoyl-sn-glycero-3-phosphate + CoA [RHEA:37139]
  1-(9Z-octadecenoyl)-sn-glycero-3-phosphate + tetradecanoyl-CoA => 1-(9Z)-octadecenoyl-2-tetradecanoyl-sn-glycero-3-phosphate + CoA [RHEA:37171]
  1-(9Z-octadecenoyl)-sn-glycero-3-phosphate + hexadecanoyl-CoA => 1-(9Z)-octadecenoyl-2-hexadecanoyl-sn-glycero-3-phosphate + CoA [RHEA:37143]
  1-(9Z-octadecenoyl)-sn-glycero-3-phosphate + octadecanoyl-CoA => 1-(9Z-octadecenoyl)-2-octadecanoyl-sn-glycero-3-phosphate + CoA [RHEA:37147]
  1-(9Z-octadecenoyl)-sn-glycero-3-phosphate + (9Z,12Z)-octadecadienoyl-CoA => 1-(9Z)-octadecenoyl-2-(9Z,12Z)-octadecadienoyl-sn-glycero-3-phosphate + CoA [RHEA:37159]
  1-(5Z,8Z,11Z,14Z-eicosatetraenoyl)-sn-glycero-3-phosphate + (9Z)-octadecenoyl-CoA => 1-(5Z,8Z,11Z,14Z)-eicosatetraenoyl-2-(9Z)-octadecenoyl-sn-glycero-3-phosphate + CoA [RHEA:37455]
  Location: Endoplasmic reticulum membrane; Multi-pass membrane protein
  Function: Converts glycerol-3-phosphate to 1-acyl-sn-glycerol-3-phosphate (lysophosphatidic acid or LPA) by incorporating an acyl moiety at the sn-1 position of the glycerol backbone. Also converts LPA into 1,2-diacyl-sn-glycerol-3-phosphate (phosphatidic acid or PA) by incorporating an acyl moiety at the sn-2 position of the glycerol backbone. Protects cells against lipotoxicity.
